Possible Homo sapiens genes, matched automatically to the figure's text: CXCL10, FAS, IL1A, IL2RG, LYN, IL10RA, STAT1, STAT2, CXCL9

Caption: Immune activation in the GBS UTI transcriptome comprises prominent cytokine-cytokine receptor signaling (innateDB pathway number 604) (A) in which 12 genes were highly active (red circles; expression and significance cutoffs, 2.0 and 0.1). The pathway is illustrated according to subcellular localization and includes the total of 255 genes annotated in the pathway. The bladder transcriptome also includes chemokine signaling (innateDB pathway 4351) (B), with activation of the pathway occurring via 8 genes (red circles; Cxcl10, Cxcl9, and Stat2 are shown twice) among a total of 175 genes in the pathway.
Paper: Genome-Wide Mapping of Cystitis Due to Streptococcus agalactiae and Escherichia coli in Mice Identifies a Unique Bladder Transcriptome That Signifies Pathogen-Specific Antimicrobial Defense against Urinary Tract Infection. Chee K. Tan, et al. Infect Immun. 2012 Sep;80(9):3145-3160. PMC3418756, Fig 6
Pathway figure: Immune activation in the GBS UTI transcriptome comprises prominent cytokine-cytokine receptor signaling
